ModelSEED biochemistry: EC 1.2.3

49 reactions.

R06924 (rxn04733): H2O + O2 + 3-Formylsalicylic acid => H2O2 + H+ + 2-Hydroxyisophthalic acid. EC 1.2.3.-; KEGG R06924
R07668 (rxn07483): H+ + Cbl + Vanillate <=> Protocatechuate + Methylcobalamin. EC 1.2.3.-; KEGG R07668; not balanced as written (MI:-:-1)
2-oxobutanoate:oxygen 2-oxidoreductase (phosphorylating) (rxn12823): O2 + Phosphate + 2-Oxobutyrate => H2O + CO2 + Propionyl phosphate. EC 1.2.3.-; dG'0 -79.9 +/- 1.3 kcal/mol (Group contribution); KEGG R00993; not balanced as written (MI:H:1/O:-1|CI:1)
aldehyde oxidase (rxn26995): H2O + O2 + (S)-1-(methylene-11C)-2-(3-pyridinyl)pyrrolidinium => H2O2 + H+ + cotinine. EC 1.2.3.-, 1.2.3.1; MetaCyc RXN66-62; also called aldehyde:oxygen oxidoreductase; quinoline oxidase
1.2.3.14-RXN (rxn30564): O2 + Abscisic aldehyde => H2O2 + (-)-ABA. EC 1.2.3.14-; not balanced as written (MI:H:1/O:1|CI:-1)
Pyridoxal:oxygen 4-oxidoreductase (rxn01250): H2O + O2 + Pyridoxal <=> 3 H+ + O2- + 4-Pyridoxate. EC 1.2.3.1, 1.2.3.8; not balanced as written (CI:1)
Retinal:oxygen oxidoreductase (rxn01531): H2O + O2 + Retinal => H2O2 + H+ + Tretin M. EC 1.2.3.1, 1.2.3.11; KEGG R02125; MetaCyc RXN-13681; Rhea 22520, 22521, 22522, 22523; also called retinal oxidase
R02657 (rxn01920): H2O + O2 + Gentisate aldehyde => H2O2 + H+ + Gentisate. EC 1.2.3.1; KEGG R02657
(S)-Methylmalonate semialdehyde:oxygen oxidoreductase (rxn02730): H2O + O2 + 3-Oxo-2-methylpropanoate => 3 H+ + O2- + Methylmalonate. EC 1.2.3.1; dG'0 -21.5 +/- 1.3 kcal/mol (Group contribution); not balanced as written (CI:-1)
Aldehyde:oxygen oxidoreductase (rxn02859): 2 H2O + 2 O2 + 1-Methylnicotinamide => 2 H2O2 + N'-Methyl-2-pyridone-5-carboxamide + 1-Methyl-4-pyridone-3-carboximide. EC 1.2.3.1; not balanced as written (MI:C:7/H:7/N:2/O:1|CI:-1)
5-Hydroxyindoleacetaldehyde:oxygen oxidoreductase (rxn03355): H2O + 5-Hydroxyindoleacetaldehyde => 3 H+ + 5-Hydroxyindoleacetate. EC 1.2.3.1; dG'0 -22.1 +/- 0.6 kcal/mol (eQuilibrator); not balanced as written (CI:2)
Aldehyde:oxygen oxidoreductase (rxn05881): H2O + O2 + RCHO <=> H2O2 + Carboxylic acid. EC 1.2.3.1; KEGG R00635; Rhea 18569, 18570, 18571, 18572
(S)-Methylmalonate semialdehyde:oxygen oxidoreductase (rxn11475): H2O + O2 + 3-Oxo-2-methylpropanoate => H2O2 + H+ + Methylmalonate. EC 1.2.3.1; dG'0 -41.5 +/- 0.8 kcal/mol (Group contribution); KEGG R03871
pyridoxal:oxygen 4-oxidoreductase (rxn11559): H2O + O2 + Pyridoxal => H2O2 + H+ + 4-Pyridoxate. EC 1.2.3.1, 1.2.3.8; KEGG R01709; MetaCyc PYRIDOXAL-OXIDASE-RXN; Rhea 23724, 23725, 23726, 23727; also called pyridoxal oxidase
Aldehyde:oxygen oxidoreductase (rxn11592): H2O + O2 + 1-Methylnicotinamide => H2O2 + H+ + 1-Methyl-4-pyridone-3-carboximide. EC 1.2.3.1; KEGG R04085
5-hydroxyindoleacetaldehyde:oxygen oxidoreductase (rxn11631): H2O + O2 + 5-Hydroxyindoleacetaldehyde => H2O2 + H+ + 5-Hydroxyindoleacetate. EC 1.2.3.1; KEGG R04904
citalopram aldehyde:oxygen oxidoreductase (rxn11876): H2O + O2 + Citalopram aldehyde => H2O2 + H+ + Citalopram propionic acid. EC 1.2.3.1; KEGG R08349
Aldehyde:oxygen oxidoreductase (rxn11917): H2O + O2 + 1-Methylnicotinamide => H2O2 + H+ + N'-Methyl-2-pyridone-5-carboxamide. EC 1.2.3.1; KEGG R08408
aldehyde oxidase (rxn19117): H2O + O2 + Aldehydes <=> H2O2 + Carboxylates. EC 1.2.3.1; MetaCyc ALDEHYDE-OXIDASE-RXN; also called aldehyde:oxygen oxidoreductase; quinoline oxidase
RXN-8092.c (rxn19118): H2O + O2 + Acetaldehyde => H2O2 + Acetate + H+. EC 1.2.3.1; MetaCyc RXN-8092
RXN-8094.c (rxn19119): H2O + O2 + Heptanal => H2O2 + H+ + HPA. EC 1.2.3.1; MetaCyc RXN-8094
RXN-8093.c (rxn24605): H2O + O2 + Geranial => H2O2 + H+ + Geranic acid. EC 1.2.3.1; MetaCyc RXN-8093
Retinal:oxygen oxidoreductase (rxn31763): H2O + O2 + Retinal => H2O2 + H+ + Tretin M. EC 1.2.3.1, 1.2.3.11; KEGG R02125; MetaCyc RXN-13681; Rhea 22520, 22521, 22522, 22523; also called retinal oxidase; obsolete duplicate of rxn01531, rxn31765
Retinal:oxygen oxidoreductase (rxn31765): H2O + O2 + Retinal => H2O2 + H+ + Tretin M. EC 1.2.3.1, 1.2.3.11; KEGG R02125; MetaCyc RXN-13681; Rhea 22520, 22521, 22522, 22523; also called retinal oxidase; obsolete duplicate of rxn01531, rxn31763
(S)-Methylmalonate semialdehyde:oxygen oxidoreductase (rxn31920): H2O + O2 + 3-Oxo-2-methylpropanoate => H2O2 + H+ + Methylmalonate. EC 1.2.3.1; dG'0 -41.5 +/- 0.8 kcal/mol (Group contribution); KEGG R03871; obsolete duplicate of rxn11475, rxn31922, rxn31928, rxn31931
(S)-Methylmalonate semialdehyde:oxygen oxidoreductase (rxn31922): H2O + O2 + 3-Oxo-2-methylpropanoate => H2O2 + H+ + Methylmalonate. EC 1.2.3.1; dG'0 -41.5 +/- 0.8 kcal/mol (Group contribution); KEGG R03871; obsolete duplicate of rxn11475, rxn31920, rxn31928, rxn31931
(S)-Methylmalonate semialdehyde:oxygen oxidoreductase (rxn31928): H2O + O2 + 3-Oxo-2-methylpropanoate => H2O2 + H+ + Methylmalonate. EC 1.2.3.1; dG'0 -41.5 +/- 0.8 kcal/mol (Group contribution); KEGG R03871; obsolete duplicate of rxn11475, rxn31920, rxn31922, rxn31931
(S)-Methylmalonate semialdehyde:oxygen oxidoreductase (rxn31931): H2O + O2 + 3-Oxo-2-methylpropanoate => H2O2 + H+ + Methylmalonate. EC 1.2.3.1; dG'0 -41.5 +/- 0.8 kcal/mol (Group contribution); KEGG R03871; obsolete duplicate of rxn11475, rxn31920, rxn31922, rxn31928
5-hydroxyindoleacetaldehyde:oxygen oxidoreductase (rxn33775): H2O + O2 + 5-Hydroxyindoleacetaldehyde => H2O2 + H+ + 5-Hydroxyindoleacetate. EC 1.2.3.1; KEGG R04904; obsolete duplicate of rxn11631, rxn33777
5-hydroxyindoleacetaldehyde:oxygen oxidoreductase (rxn33777): H2O + O2 + 5-Hydroxyindoleacetaldehyde => H2O2 + H+ + 5-Hydroxyindoleacetate. EC 1.2.3.1; KEGG R04904; obsolete duplicate of rxn11631, rxn33775
Pyruvate:oxygen 2-oxidoreductase (phosphorylating) (rxn00152): O2 + Phosphate + Pyruvate + H+ => CO2 + H2O2 + Acetylphosphate. EC 1.2.3.3; dG'0 -45.7 +/- 1.3 kcal/mol (Group contribution); KEGG R00207; MetaCyc 1.2.3.3-RXN; Rhea 20848, 20849, 20850, 20851; also called phosphate-dependent pyruvate oxidase; pyruvate oxidase; pyruvic oxidase
oxalate:oxygen oxidoreductase (rxn00204): O2 + 2 H+ + Oxalate => 2 CO2 + H2O2. EC 1.2.3.4; dG'0 -40.5 +/- 1.0 kcal/mol (Group contribution); KEGG R00273; MetaCyc OXALATE-OXIDASE-RXN; Rhea 21880, 21881, 21882, 21883; also called aero-oxalo dehydrogenase; oxalate oxidase; oxalic acid oxidase
Glyoxylate:oxygen oxidoreductase (rxn00325): H2O + O2 + Glyoxalate => H2O2 + H+ + Oxalate. EC 1.2.3.5; dG'0 -38.7 +/- 1.1 kcal/mol (Group contribution); KEGG R00466; MetaCyc GLYOXYLATE-OXIDASE-RXN; Rhea 14837, 14838, 14839, 14840; also called glyoxylate oxidase
pyruvate:oxygen 2-oxidoreductase (CoA-acetylating) (rxn00156): O2 + CoA + Pyruvate + H+ => CO2 + Acetyl-CoA + H2O2. EC 1.2.3.6; KEGG R00211; MetaCyc PYRUVATE-OXIDASE-COA-ACETYLATING-RXN; Rhea 21912, 21913, 21914, 21915; also called pyruvate oxidase (CoA-acetylating)
indole-3-acetaldehyde:oxygen oxidoreductase (rxn01940): 2 H2O + O2 + 2 Indoleacetaldehyde => H2O2 + 4 H+ + 2 Indoleacetate. EC 1.2.3.7; not balanced as written (CI:2)
indole-3-acetaldehyde:oxygen oxidoreductase (rxn11964): H2O + O2 + Indoleacetaldehyde => H2O2 + H+ + Indoleacetate. EC 1.2.3.7; KEGG R02681; MetaCyc INDOLE-3-ACETALDEHYDE-OXIDASE-RXN; Rhea 16277, 16278, 16279, 16280; also called (indol-3-yl)acetaldehyde:oxygen oxidoreductase; AO1; IAAld oxidase; indole-3-acetaldehyde oxidase
indole-3-acetaldehyde:oxygen oxidoreductase (rxn31665): H2O + O2 + Indoleacetaldehyde => ADP + H2O2 + Indoleacetate. EC 1.2.3.7; not balanced as written (MI:C:10/H:11/N:5/O:10/P:2|CI:-4)
4-Hydroxy-3-methoxybenzoate:oxygen oxidoreductase (rxn03585): NADH + O2 + Vanillin => H2O + NAD + Vanillate. EC 1.2.3.9; KEGG R05273
aromatic aldehyde:oxygen oxidoreductase (rxn06009): H2O + O2 + Aromatic aldehyde <=> H2O2 + Aromatic acid. EC 1.2.3.9; KEGG R01489; MetaCyc RXN-8088; not balanced as written (MI:C:-6/H:-6/R:1|CI:-1)
aryl-aldehyde:oxygen oxidoreductase (rxn19190): H2O + O2 + Aryl-Aldehyde <=> H2O2 + Aromatic-Acid. EC 1.2.3.9; MetaCyc ARYL-ALDEHYDE-OXIDASE-RXN; also called aryl-aldehyde oxidase
RXN-8091.c (rxn19191): H2O + O2 + Protocatechualdehyde => H2O2 + H+ + Protocatechuate. EC 1.2.3.9; MetaCyc RXN-8091
RXN-8089.c (rxn19192): H2O + O2 + Cinnamaldehyde => H2O2 + H+ + (E)-Cinnamate. EC 1.2.3.9; MetaCyc RXN-8089; Rhea 58992, 58993, 58994, 58995
RXN-8090.c (rxn19193): H2O + O2 + 1-Naphthaldehyde => H2O2 + H+ + 1-Naphthoic acid. EC 1.2.3.9; MetaCyc RXN-8090; Rhea 58968, 58969, 58970, 58971
RXN-8091 (rxn30945): H2O + O2 + Protocatechualdehyde => H2O2 + H+ + Protocatechuate. EC 1.2.3.9; MetaCyc RXN-8091; obsolete duplicate of rxn19191
retinal:oxygen oxidoreductase (rxn11895): H2O + O2 + 9-cis-Retinal => H2O2 + H+ + 9-cis-Retinoic acid. EC 1.2.3.11; KEGG R08384
4-hydroxyphenylpyruvate:oxygen oxidoreductase (decarboxylating) (rxn00033): O2 + 2 p-hydroxyphenylpyruvate => 2 CO2 + 2 4-Hydroxyphenylacetate. EC 1.2.3.13; KEGG R00042; MetaCyc 1.2.3.13-RXN; Rhea 17197, 17198, 17199, 17200
4-hydroxyphenylpyruvate:oxygen oxidoreductase (decarboxylating) (rxn17205): O2 + 2 H+ + p-hydroxyphenylpyruvate => H2O + CO2 + 4-Hydroxyphenylacetate. EC 1.2.3.13; MetaCyc 1.2.3.13-RXN; also called 4-hydroxyphenylpyruvate oxidase; not balanced as written (CI:-2)
abscisic-aldehyde:oxygen oxidoreductase (rxn04766): H2O + O2 + Abscisic aldehyde => H2O2 + H+ + (-)-ABA. EC 1.2.3.14; KEGG R06957; MetaCyc 1.2.3.14-RXN; Rhea 20529, 20530, 20531, 20532; also called AAO3; AOd; AOdelta; abscisic aldehyde oxidase
unnamed reaction (rxn44541): H2O + O2 + Glyoxal => H2O2 + Glyoxalate + H+. EC 1.2.3.15; dG'0 -41.5 +/- 0.9 kcal/mol (Group contribution); MetaCyc RXN-17511; Rhea 33439, 33440, 33441, 33442